Pathway figure: miR-133b/206 Associates with Various Genes Mediating NSCLC Cell Migration and InvasionmiR-206 promoted lung cancer cell apoptosis by targeting c-Met and Bcl2, as well as governed EGFR, MET, and its downstream phosphorylation of ERK1/2 and AKT
Paper: miR-206/133b Cluster: A Weapon against Lung Cancer?. Jing-Yu Pan, et al. Mol Ther Nucleic Acids. 2017 Sep 15;8:442-449. PMC5542379, F1
Possible Homo sapiens genes, matched automatically to the figure's text: BCL2, EGFR, BCL2L2, MCL1, SOX9, SAMD3, FSCN1, CDH1
Possible Mus musculus genes, matched automatically to the figure's text: Bcl2, Egfr, Bcl2l2, Mcl1, Mir206, Sox9, Samd3, Fscn1, Cdh1

Caption: miR-133b/206 Associates with Various Genes Mediating NSCLC Cell Migration and InvasionmiR-206 promoted lung cancer cell apoptosis by targeting c-Met and Bcl2, as well as governed EGFR, MET, and its downstream phosphorylation of ERK1/2 and AKT. Likewise, miR-133b boosted lung cancer cell apoptosis by suppressing expression of MCL1, BCL2L2, and attenuated EGFR and its downstream phosphorylation of ERK1/2 and AKT. Furthermore, miR-206 inhibited lung cancer cell migration and invasion by repressing SOX9 and Smad3 and upregulating E-cadherin, meanwhile blocked EGFR, MET, and its downstream phosphorylation of ERK1/2 and AKT, as well as antagonized c-Met and the PI3K/Akt/mTOR pathway. miR-133b repressed FSCN1, contributing to the blockage of lung cancer cell migration and invasion.
